Curated chemical-gene interactions, Comparative Toxicogenomics Database
Organism: Homo sapiens

Interactions in context:
- CYP2D6 protein results in increased abundance of the compound (PMID 27320963)
- FMO3 protein results in increased abundance of the compound (PMID 27320963)

Compound: methamphetamine hydroxylamine (MeSH C117950)
